Azimsulfuron: biotransformation pathway (enviPath, EAWAG-SOIL)

Of the metabolites described in the degradation scheme, all except JK543 are considered as major metabolites in one or more test systems. Four different pathways were used for the kinetic analysis of the aerobic soil degradation studies, and one additional pathway for anaerobic degradation. The conceptual models used are described in Appendix IIA. Comparing the different conceptual models for degradation pathways with the degradation scheme given above, the justification behind the selected models is not very clear. For instance, parameters for IN-A8342 was sometimes optimised as if it was formed only directly from azimsulfuron, but if the metabolite IN-A8342 is formed both directly from the parent compound and via either of the two primary metabolites IN-JJ999 and IN- KQ962 (as in the proposed aerobic degradation scheme above) these latter routes should not be ignored in the optimisation. Similarly, the conceptual model for parameterisation of IN-H9235 under anaerobic conditions assumed that IN-J290 was the sole precursor, while from the proposed degradation scheme this metabolite was also formed via IN-JJ999.